MNXR102532: Phosphatidylglycerol palmitate-delta3t-desaturase (18:3(9Z,12Z,15Z)/16:1(3E))

Reaction: Phosphatidylglycerol (1-(9Z,12Z,15Z)-octadecatrienoyl,2-hexadecanoyl, 18:3(9Z,12Z,15Z)/16:0) (MNXM146609) + an oxidized ferredoxin [iron-sulfur] cluster (MNXM178) + O2 (MNXM735438) + 4 NADPH (MNXM738702) = Phosphatidylglycerol (1-(9Z,12Z,15Z)-octadecatrienoyl,2-(3E)-hexadecenoyl, 18:3(9Z,12Z,15Z)/16:1(3E)) (MNXM147279) + a reduced ferredoxin [iron-sulfur] cluster (MNXM169) + 4 NADP(+) (MNXM5) + 2 H2O (WATER)
Not balanced or not checked.
Compounds:
- Phosphatidylglycerol (1-(9Z,12Z,15Z)-octadecatrienoyl,2-hexadecanoyl, 18:3(9Z,12Z,15Z)/16:0) (MNXM146609; biggM:pg1839Z12Z15Z160)
- an oxidized ferredoxin [iron-sulfur] cluster (MNXM178; metacycM:Oxidized-ferredoxins), Fe2S2*8, charge 2, SMILES [*][*][Fe+3]1([*][*])[S-2][Fe+3]([*][*])([*][*])[S-2]1
- O2 (MNXM735438; chebi:15379), O2, charge 0, SMILES O=O
- NADPH (MNXM738702; chebi:57783), C21H26N7O17P3, charge -4, SMILES NC(=O)C1=CN([C@@H]2O[C@H](COP(=O)([O-])OP(=O)([O-])OC[C@H]3O[C@@H](N4C=NC5=C4N=CN=C5N)[C@H](OP(=O)([O-])[O-])[C@@H]3O)[C@@H](O)[C@H]2O)C=CC1
- Phosphatidylglycerol (1-(9Z,12Z,15Z)-octadecatrienoyl,2-(3E)-hexadecenoyl, 18:3(9Z,12Z,15Z)/16:1(3E)) (MNXM147279; biggM:pg1839Z12Z15Z1613E)
- a reduced ferredoxin [iron-sulfur] cluster (MNXM169; metacycM:Reduced-ferredoxins), Fe2S2*8, charge 1, SMILES [*][*][Fe+2]1([*][*])[S-2][Fe+3]([*][*])([*][*])[S-2]1
- NADP(+) (MNXM5; chebi:58349), C21H25N7O17P3, charge -3, SMILES NC(=O)C1=CC=C[N+]([C@@H]2O[C@H](COP(=O)([O-])OP(=O)([O-])OC[C@H]3O[C@@H](N4C=NC5=C4N=CN=C5N)[C@H](OP(=O)([O-])[O-])[C@@H]3O)[C@@H](O)[C@H]2O)=C1
- H2O (WATER; mnx:WATER), H2O, charge 0, SMILES [H]O[H]

The same reaction in each source database:
- BiGG PGD3TDS1839Z12Z15Z1613E (Phosphatidylglycerol palmitate-delta3t-desaturase (18:3(9Z,12Z,15Z)/16:1(3E))): Reduced ferredoxin + 2 H2O H2O + 4 Nicotinamide adenine dinucleotide phosphate + Phosphatidylglycerol (1-(9Z,12Z,15Z)-octadecatrienoyl,2-(3E)-hexadecenoyl, 18:3(9Z,12Z,15Z)/16:1(3E)) = Oxidized ferredoxin + 4 Nicotinamide adenine dinucleotide phosphate - reduced + O2 O2 + Phosphatidylglycerol (1-(9Z,12Z,15Z)-octadecatrienoyl,2-hexadecanoyl, 18:3(9Z,12Z,15Z)/16:0)
- ModelSEED rxn35172 (phosphatidylglycerol palmitate-delta3t-desaturase (18:3(9Z,12Z,15Z)/16:1(3E)); R_PGD3TDS1839Z12Z15Z1613E): 4 NADPH + O2 + Oxidizedferredoxin + Phosphatidylglycerol (1-(9Z,12Z,15Z)-octadecatrienoyl,2-hexadecanoyl, 18:3(9Z,12Z,15Z)/16:0) = 2 H2O + 4 NADP + Reducedferredoxin + Phosphatidylglycerol (1-(9Z,12Z,15Z)-octadecatrienoyl,2-(3E)-hexadecenoyl, 18:3(9Z,12Z,15Z)/16:1(3E))
